Caption: A simplified scheme of core steroidal glycoalkaloid modification in tomato and potato species. In tomato, during transition from green to red fruit, the core α-tomatine is bitter steroidal glycoalkaloid (SGA) and converted to the non-bitter esculeoside A and additional SGAs. The main SGAs in cultivated potato are α-chaconine and α-solanine. Both cultivated potato and S. chacoense share a common pathway up to the biosynthesis of α-chaconine and α-solanine. These SGAs are hydroxylated to form leptinines (leptinine I and leptinine II) and subsequently leptines (leptine I and leptine II) that are unique to the wild potato, S. chacoense. The known SGAs biosynthetic genes are shown in blue color. GAME31 and GAME32 genes characterized in this study are marked in green. Dashed and solid arrows suggest multiple or single enzymatic steps in the pathway, respectively. A detailed tomato SGAs biosynthetic pathway is presented in Supplementary Fig. . GAME GLYCOALKALOID METABOLISM, SGT STEROL ALKALOID GLYCOSYLTRANSFERASE, Ac Acetoxy, Glu Glucose, Gal Galactose, Xyl Xylose, Rha Rhamnose. α-tomatine-derived SGAs are marked in red while dehydrotomatine-derived SGAs are shown in black
Paper: Pathways to defense metabolites and evading fruit bitterness in genus Solanum evolved through 2-oxoglutarate-dependent dioxygenases. Pablo D. Cárdenas, et al. Nat Commun. 2019;10:5169. PMC6856131, F1
Pathway figure: Simplified scheme of core steroidal glycoalkaloid modification in tomato and potato species
